L-homocysteine biosynthesis in Mesembryanthemum crystallinum (Common ice plant) (Cryophytum crystallinum)

Class: Amino-acid biosynthesis

Sub-pathway: L-homocysteine from S-adenosyl-L-homocysteine
Step 1 of 1: Adenosylhomocysteinase, gene SAHH, UniProt P93253, EC 3.13.2.1
  S-adenosyl-L-homocysteine + H2O = L-homocysteine + adenosine [RHEA:21708]
  Cofactors: NAD(+)
